One subsystem of iCstr1116FB23 (BioModels MODEL2304270004), a genome-scale metabolic model of Corynebacterium striatum: 2 reactions and 4 genes.

1. Acetolactate synthase, EC 2.2.1.6
   H+ + 2 Pyruvate → (S)-2-Acetolactate + CO2  (default)
   Genes: I6I73_04325 or (I6I73_02055 and I6I73_02060)

2. Acetolactate decarboxylase, EC 4.1.1.5
   (S)-2-Acetolactate + H+ → R Acetoin + CO2  (default)
   Genes: I6I73_04685

Genes: I6I73_04685, I6I73_04325, I6I73_02055, I6I73_02060

Subsystem: C5-Branched dibasic acid metabolism